L-arginine degradation VI (arginase 2 pathway)

Organism: Saccharomyces cerevisiae S288C
Source: YeastPathways SGD 22.5

Identifier: ARG-PRO-PWY
Synonyms: L-proline biosynthesis from arginine
Pathway class: L-arginine Degradation; L-proline Biosynthesis
Part of: arginine degradation (aerobic)
References: PMID 12620851

Summary:
Under conditions where optimal sources of nitrogen are unavailable, S. cerevisiae is able to utilize arginine as its sole nitrogen source. Arginine catabolism occurs in the cytosol with the hydrolysis of arginine to proline, releasing three nitrogen atoms that can be used by the cell [PMID 14263163], [PMID 1592829]. In the absence of oxygen, the proline ring is unable to be further degraded [PMID 1592829]. The utilization of arginine as a nitrogen source is repressed if better nitrogen compounds such as ammonia, asparagine or glutamine are present. This is known as nitrogen catabolite repression (NCR) [PMID 10640599]. The CAR1 gene is subject to the effect of this repression which is mediated by the negative regulator Ure2p [PMID 8622686], [PMID 7891726]. In the presence of arginine and the absence of a preferred nitrogen source, NCR is released by the GATA transcriptional activators Gln3p and Gat1p [PMID 7568152], [PMID 8816501], [PMID 12796300]. Unrelated to NCR, the presence of arginine also induces CAR1 and CAR2 expression by the regulators Arg80p, Arg81p and Mcm1p [PMID 9065690], [PMID 11119723]. The CAR genes are also activated by the globally acting transcription factors Rap1p and Abf1p [PMID 10559172], [PMID 8816501]. Conversely, CAR1 and CAR2 experssion is repressed by the Ume6p-Sin2p-Rpd3p complex [PMID 10809695]. Additionally, CAR2 expression is unduced by the two positive regulators Dal81p and Dal82p as well as allophanate, a degradation product of urea [PMID 10559172]. 

Wild type S. cerevisiae cells normally synthesize proline by a pathway involving the gene products of PRO1, PRO2, and PRO3. However, strains that are mutant for pro1 and pro2 are able to bypass the early steps of proline biosynthesis and satisfy their requirement for proline via the arginine degradation pathway. Although the pro mutants can grow both anaerobically and aerobically, they cannot grow on optimal nitrogen sources due to the repression of the genes necessart for arginine and ornithine degradation to glutamate semialdehyde [PMID 2824433].

Steps:
1. H2O + L-arginine => urea + L-ornithine (EC 3.5.3.1; ARGINASE-RXN)
   enzyme: arginase, encoded by CAR1 (YPL111W); cofactors: Zn2+, Mn2+; Km L-arginine 15700 µM; evidence: experimental, PMID 2404017
2. L-ornithine + 2-oxoglutarate <=> L-glutamate + L-glutamate-5-semialdehyde (EC 2.6.1.13; ORNITHINE-GLU-AMINOTRANSFERASE-RXN)
   enzyme: ornithine aminotransferase, encoded by CAR2 (YLR438W)
3. L-glutamate-5-semialdehyde <=> H+ + H2O + (S)-1-pyrroline-5-carboxylate (SPONTPRO-RXN; spontaneous)
4. (S)-1-pyrroline-5-carboxylate + NAD(P)H + 2 H+ => L-proline + NAD(P)+ (EC 1.5.1.2; PYRROLINECARBREDUCT-RXN)
   enzyme: pyrroline-5-carboxylate reductase, encoded by PRO3 (YER023W)

Genes (3): CAR1, CAR2, PRO3
